Network: FZD7-overexpression to Wnt signaling pathway
KEGG network element N00059, Homo sapiens
Type: Variant

Definition
WNT -> (FZD7*+LRP5/6) -> (DVL+FRAT) -| (GSK3B+AXIN+APC) -| CTNNB1 -> TCF/LEF => (MYC,CCND1)

Steps
(1) WNT (WNT1, WNT2, WNT2B, WNT3, WNT3A, WNT4, WNT5A, WNT5B, WNT6, WNT7A, WNT7B, WNT8A, WNT8B, WNT9A, WNT9B, WNT10A, WNT10B, WNT16) activates (FZD7*+LRP5/6) (FZD7*+(LRP5, LRP6)).
(2) (FZD7*+LRP5/6) activates (DVL+FRAT) ((DVL1, DVL2, DVL3)+(FRAT1, FRAT2)).
(3) (DVL+FRAT) inhibits (GSK3B+AXIN+APC) (GSK3B+(AXIN1, AXIN2)+APC).
(4) (GSK3B+AXIN+APC) inhibits CTNNB1.
(5) CTNNB1 activates TCF/LEF (TCF7, TCF7L1, TCF7L2, LEF1).
(6) TCF/LEF induces expression of (MYC,CCND1).

Variants
- 8324v1 (FZD7*)  FZD7 overexpression

Genes
- WNT1; Wnt family member 1 (GeneID 7471)
- WNT2; Wnt family member 2 (GeneID 7472)
- WNT2B; Wnt family member 2B (GeneID 7482)
- WNT3; Wnt family member 3 (GeneID 7473)
- WNT3A; Wnt family member 3A (GeneID 89780)
- WNT4; Wnt family member 4 (GeneID 54361)
- WNT5A; Wnt family member 5A (GeneID 7474)
- WNT5B; Wnt family member 5B (GeneID 81029)
- WNT6; Wnt family member 6 (GeneID 7475)
- WNT7A; Wnt family member 7A (GeneID 7476)
- WNT7B; Wnt family member 7B (GeneID 7477)
- WNT8A; Wnt family member 8A (GeneID 7478)
- WNT8B; Wnt family member 8B (GeneID 7479)
- WNT9A; Wnt family member 9A (GeneID 7483)
- WNT9B; Wnt family member 9B (GeneID 7484)
- WNT10A; Wnt family member 10A (GeneID 80326)
- WNT10B; Wnt family member 10B (GeneID 7480)
- WNT16; Wnt family member 16 (GeneID 51384)
- FZD7; frizzled class receptor 7 (GeneID 8324)
- LRP5; LDL receptor related protein 5 (GeneID 4041)
- LRP6; LDL receptor related protein 6 (GeneID 4040)
- DVL1; dishevelled segment polarity protein 1 (GeneID 1855)
- DVL2; dishevelled segment polarity protein 2 (GeneID 1856)
- DVL3; dishevelled segment polarity protein 3 (GeneID 1857)
- FRAT1; FRAT1, WNT signaling pathway regulator (GeneID 10023)
- FRAT2; FRAT2, WNT signaling pathway regulator (GeneID 23401)
- GSK3B; glycogen synthase kinase 3 beta (GeneID 2932)
- AXIN1; axin 1 (GeneID 8312)
- AXIN2; axin 2 (GeneID 8313)
- APC; APC, WNT signaling pathway regulator (GeneID 324)
- CTNNB1; catenin beta 1 (GeneID 1499)
- TCF7; transcription factor 7 (GeneID 6932)
- TCF7L1; transcription factor 7 like 1 (GeneID 83439)
- TCF7L2; transcription factor 7 like 2 (GeneID 6934)
- LEF1; lymphoid enhancer binding factor 1 (GeneID 51176)
- MYC; MYC proto-oncogene, bHLH transcription factor (GeneID 4609)
- CCND1; cyclin D1 (GeneID 595)

Network maps
- Hepatocellular carcinoma (nt06263)
- Breast cancer (nt06270)
- WNT signaling (cancer) (nt06215)

Pathways
- Hepatocellular carcinoma (hsa05225)
- Breast cancer (hsa05224)

Diseases
- Hepatocellular carcinoma (H00048)
- Breast cancer (H00031)

References
- King TD et al. The Wnt/beta-catenin signaling pathway: a potential therapeutic target in the treatment of triple negative breast cancer. J Cell Biochem 113:13-8 (2012) doi:10.1002/jcb.23350
- Jamdade VS et al. Therapeutic targets of triple-negative breast cancer: a review. Br J Pharmacol 172:4228-37 (2015) doi:10.1111/bph.13211
- Breuhahn K et al. Dysregulation of growth factor signaling in human hepatocellular carcinoma. Oncogene 25:3787-800 (2006) doi:10.1038/sj.onc.1209556
